Organism: Arabidopsis thaliana (Mouse-ear cress)

Member: E3 ubiquitin-protein ligase At4g11680, gene At4g11680, UniProt Q93Z92, EC 2.3.2.27
  S-ubiquitinyl-[E2 ubiquitin-conjugating enzyme]-L-cysteine + [acceptor protein]-L-lysine = [E2 ubiquitin-conjugating enzyme]-L-cysteine + N(6)-ubiquitinyl-[acceptor protein]-L-lysine.
  Location: Membrane; Multi-pass membrane protein
Member: F-box protein At4g27050, gene At4g27050, UniProt Q9SZ44
  Function: Component of SCF(ASK-cullin-F-box) E3 ubiquitin ligase complexes, which may mediate the ubiquitination and subsequent proteasomal degradation of target proteins.
Member: BTB/POZ domain-containing protein At4g30940, gene At4g30940, UniProt O65555
  Function: May act as a substrate-specific adapter of an E3 ubiquitin-protein ligase complex (CUL3-RBX1-BTB) which mediates the ubiquitination and subsequent proteasomal degradation of target proteins.
Member: F-box protein At4g35733, gene At4g35733, UniProt B3H6C3
  Function: Component of SCF(ASK-cullin-F-box) E3 ubiquitin ligase complexes, which may mediate the ubiquitination and subsequent proteasomal degradation of target proteins.
Member: F-box/kelch-repeat protein At4g38940, gene At4g38940, UniProt Q9SVJ9
  Location: Nucleus
  Function: Component of SCF(ASK-cullin-F-box) E3 ubiquitin ligase complexes, which may mediate the ubiquitination and subsequent proteasomal degradation of target proteins.
Member: F-box/kelch-repeat protein At4g39550, gene At4g39550, UniProt Q9SVA3
  Function: Component of SCF(ASK-cullin-F-box) E3 ubiquitin ligase complexes, which may mediate the ubiquitination and subsequent proteasomal degradation of target proteins.
Member: BTB/POZ domain-containing protein At5g03250, gene At5g03250, UniProt Q9LYW0
  Function: May act as a substrate-specific adapter of an E3 ubiquitin-protein ligase complex (CUL3-RBX1-BTB) which mediates the ubiquitination and subsequent proteasomal degradation of target proteins.
Member: Putative BTB/POZ domain-containing protein At5g13600, gene At5g13600, UniProt Q9FNB3
  Function: May act as a substrate-specific adapter of an E3 ubiquitin-protein ligase complex (CUL3-RBX1-BTB) which mediates the ubiquitination and subsequent proteasomal degradation of target proteins.
Member: BTB/POZ domain-containing protein At5g17580, gene At5g17580, UniProt Q9LF66
  Function: May act as a substrate-specific adapter of an E3 ubiquitin-protein ligase complex (CUL3-RBX1-BTB) which mediates the ubiquitination and subsequent proteasomal degradation of target proteins.
Member: Putative E3 ubiquitin-protein ligase SINA-like 6, gene At5g37870, UniProt Q9FKD9, EC 2.3.2.27
  S-ubiquitinyl-[E2 ubiquitin-conjugating enzyme]-L-cysteine + [acceptor protein]-L-lysine = [E2 ubiquitin-conjugating enzyme]-L-cysteine + N(6)-ubiquitinyl-[acceptor protein]-L-lysine.
Member: E3 ubiquitin-protein ligase SINA-like 7, gene At5g37890, UniProt Q9FKD7, EC 2.3.2.27
  S-ubiquitinyl-[E2 ubiquitin-conjugating enzyme]-L-cysteine + [acceptor protein]-L-lysine = [E2 ubiquitin-conjugating enzyme]-L-cysteine + N(6)-ubiquitinyl-[acceptor protein]-L-lysine.
  Function: E3 ubiquitin-protein ligase that mediates ubiquitination and subsequent proteasomal degradation of target proteins. E3 ubiquitin ligases accept ubiquitin from an E2 ubiquitin-conjugating enzyme in the form of a thioester and then directly transfers the ubiquitin to targeted substrates. It probably triggers the ubiquitin-mediated degradation of different substrates.
Member: E3 ubiquitin-protein ligase SINA-like 8, gene At5g37900, UniProt Q9FKD6, EC 2.3.2.27
  S-ubiquitinyl-[E2 ubiquitin-conjugating enzyme]-L-cysteine + [acceptor protein]-L-lysine = [E2 ubiquitin-conjugating enzyme]-L-cysteine + N(6)-ubiquitinyl-[acceptor protein]-L-lysine.
  Function: E3 ubiquitin-protein ligase that mediates ubiquitination and subsequent proteasomal degradation of target proteins. E3 ubiquitin ligases accept ubiquitin from an E2 ubiquitin-conjugating enzyme in the form of a thioester and then directly transfers the ubiquitin to targeted substrates. It probably triggers the ubiquitin-mediated degradation of different substrates.
Member: Putative E3 ubiquitin-protein ligase SINA-like 9, gene At5g37910, UniProt Q9FKD5, EC 2.3.2.27
  S-ubiquitinyl-[E2 ubiquitin-conjugating enzyme]-L-cysteine + [acceptor protein]-L-lysine = [E2 ubiquitin-conjugating enzyme]-L-cysteine + N(6)-ubiquitinyl-[acceptor protein]-L-lysine.
Member: E3 ubiquitin-protein ligase SINA-like 10, gene At5g37930, UniProt Q84K34, EC 2.3.2.27
  S-ubiquitinyl-[E2 ubiquitin-conjugating enzyme]-L-cysteine + [acceptor protein]-L-lysine = [E2 ubiquitin-conjugating enzyme]-L-cysteine + N(6)-ubiquitinyl-[acceptor protein]-L-lysine.
Member: BTB/POZ domain-containing protein At5g41330, gene At5g41330, UniProt Q9FN67
  Function: May act as a substrate-specific adapter of an E3 ubiquitin-protein ligase complex (CUL3-RBX1-BTB) which mediates the ubiquitination and subsequent proteasomal degradation of target proteins.
Member: BTB/POZ domain-containing protein At5g47800, gene At5g47800, UniProt Q9FIK1
  Function: May act as a substrate-specific adapter of an E3 ubiquitin-protein ligase complex (CUL3-RBX1-BTB) which mediates the ubiquitination and subsequent proteasomal degradation of target proteins.
Member: BTB/POZ domain-containing protein At5g48130, gene At5g48130, UniProt Q9LUB9
  Function: May act as a substrate-specific adapter of an E3 ubiquitin-protein ligase complex (CUL3-RBX1-BTB) which mediates the ubiquitination and subsequent proteasomal degradation of target proteins.
Member: BTB/POZ domain-containing protein At5g48510, gene At5g48510, UniProt Q9LV63
  Function: May act as a substrate-specific adapter of an E3 ubiquitin-protein ligase complex (CUL3-RBX1-BTB) which mediates the ubiquitination and subsequent proteasomal degradation of target proteins.
Member: BTB/POZ domain-containing protein At5g48800, gene At5g48800, UniProt Q9FKB6
  Function: May act as a substrate-specific adapter of an E3 ubiquitin-protein ligase complex (CUL3-RBX1-BTB) which mediates the ubiquitination and subsequent proteasomal degradation of target proteins.
Member: F-box protein At5g49610, gene At5g49610, UniProt Q9FGY4
Member: Transport inhibitor response 1-like protein, gene At5g49980, UniProt Q9LTX2
  Location: Nucleus
Member: E3 ubiquitin-protein ligase listerin, gene At5g58410, UniProt Q9FGI1, EC 2.3.2.27
  S-ubiquitinyl-[E2 ubiquitin-conjugating enzyme]-L-cysteine + [acceptor protein]-L-lysine = [E2 ubiquitin-conjugating enzyme]-L-cysteine + N(6)-ubiquitinyl-[acceptor protein]-L-lysine.
  Location: Cytoplasm, cytosol
  Function: E3 ubiquitin-protein ligase. Component of the ribosome quality control complex (RQC), a ribosome-associated complex that mediates ubiquitination and extraction of incompletely synthesized nascent chains for proteasomal degradation. Ubiquitination leads to CDC48 recruitment for extraction and degradation of the incomplete translation product.
Member: BTB/POZ domain-containing protein At5g60050, gene At5g60050, UniProt Q9LVG9
  Function: May act as a substrate-specific adapter of an E3 ubiquitin-protein ligase complex (CUL3-RBX1-BTB) which mediates the ubiquitination and subsequent proteasomal degradation of target proteins.
Member: E3 ubiquitin-protein ligase SINA-like 11, gene At5g62800, UniProt Q9FM14, EC 2.3.2.27
  S-ubiquitinyl-[E2 ubiquitin-conjugating enzyme]-L-cysteine + [acceptor protein]-L-lysine = [E2 ubiquitin-conjugating enzyme]-L-cysteine + N(6)-ubiquitinyl-[acceptor protein]-L-lysine.
Member: BTB/POZ domain-containing protein At5g66560, gene At5g66560, UniProt Q94A73
  Function: May act as a substrate-specific adapter of an E3 ubiquitin-protein ligase complex (CUL3-RBX1-BTB) which mediates the ubiquitination and subsequent proteasomal degradation of target proteins.
Member: E3 ubiquitin-protein ligase BIG BROTHER, gene BB (At3g63530), UniProt Q8L649, EC 2.3.2.27
  S-ubiquitinyl-[E2 ubiquitin-conjugating enzyme]-L-cysteine + [acceptor protein]-L-lysine = [E2 ubiquitin-conjugating enzyme]-L-cysteine + N(6)-ubiquitinyl-[acceptor protein]-L-lysine. PMID:16461280, PMID:18483219
  Evidence for the pathway: curator inference
Member: E3 ubiquitin ligase BIG BROTHER-related, gene BBR (At3g19910), UniProt Q9LT17, EC 2.3.2.27
  S-ubiquitinyl-[E2 ubiquitin-conjugating enzyme]-L-cysteine + [acceptor protein]-L-lysine = [E2 ubiquitin-conjugating enzyme]-L-cysteine + N(6)-ubiquitinyl-[acceptor protein]-L-lysine.
  Function: E3 ubiquitin-ligase probably involved in organ size regulation.
Member: BTB/POZ and MATH domain-containing protein 1, gene BPM1 (At5g19000), UniProt Q8L765
  Location: Nucleus
  Function: May act as a substrate-specific adapter of an E3 ubiquitin-protein ligase complex (CUL3-RBX1-BTB) which mediates the ubiquitination and subsequent proteasomal degradation of target proteins.
Member: BTB/POZ and MATH domain-containing protein 2, gene BPM2 (At3g06190), UniProt Q9M8J9
  Location: Nucleus
  Function: May act as a substrate-specific adapter of an E3 ubiquitin-protein ligase complex (CUL3-RBX1-BTB) which mediates the ubiquitination and subsequent proteasomal degradation of target proteins.
Member: BTB/POZ and MATH domain-containing protein 3, gene BPM3 (At2g39760), UniProt O22286
  Location: Nucleus. Cytoplasm
  Function: May act as a substrate-specific adapter of an E3 ubiquitin-protein ligase complex (CUL3-RBX1-BTB) which mediates the ubiquitination and subsequent proteasomal degradation of target proteins.
  Evidence for the pathway: experimental (PMID:15618422)
Member: BTB/POZ and MATH domain-containing protein 4, gene BPM4 (At3g03740), UniProt Q9SRV1
  Location: Cytoplasm
  Function: May act as a substrate-specific adapter of an E3 ubiquitin-protein ligase complex (CUL3-RBX1-BTB) which mediates the ubiquitination and subsequent proteasomal degradation of target proteins.
Member: BTB/POZ and MATH domain-containing protein 5, gene BPM5 (At5g21010), UniProt Q1EBV6
  Location: Nucleus. Cytoplasm
  Function: May act as a substrate-specific adapter of an E3 ubiquitin-protein ligase complex (CUL3-RBX1-BTB) which mediates the ubiquitination and subsequent proteasomal degradation of target proteins.
Member: BTB/POZ and MATH domain-containing protein 6, gene BPM6 (At3g43700), UniProt A1L4W5
  Location: Nucleus. Cytoplasm
  Function: May act as a substrate-specific adapter of an E3 ubiquitin-protein ligase complex (CUL3-RBX1-BTB) which mediates the ubiquitination and subsequent proteasomal degradation of target proteins.
Member: BRAP2 RING ZnF UBP domain-containing protein 1, gene BRIZ1 (At2g42160), UniProt E5KGE0, EC 2.3.2.27
  S-ubiquitinyl-[E2 ubiquitin-conjugating enzyme]-L-cysteine + [acceptor protein]-L-lysine = [E2 ubiquitin-conjugating enzyme]-L-cysteine + N(6)-ubiquitinyl-[acceptor protein]-L-lysine. PMID:20810661
  Function: RING-type ubiquitin E3 ligase required for seed germination and post-germination growth.
  Evidence for the pathway: experimental (PMID:20810661)
Member: BRAP2 RING ZnF UBP domain-containing protein 2, gene BRIZ2 (At2g26000), UniProt O80996, EC 2.3.2.27
  S-ubiquitinyl-[E2 ubiquitin-conjugating enzyme]-L-cysteine + [acceptor protein]-L-lysine = [E2 ubiquitin-conjugating enzyme]-L-cysteine + N(6)-ubiquitinyl-[acceptor protein]-L-lysine. PMID:20810661
  Function: RING-type ubiquitin E3 ligase that binds ubiquitin and is required for seed germination and post-germination growth.
  Evidence for the pathway: experimental (PMID:20810661)
Member: BTB/POZ and TAZ domain-containing protein 1, gene BT1 (At5g63160), UniProt Q9FMK7
  Location: Nucleus. Cytoplasm
  Function: May act as a substrate-specific adapter of an E3 ubiquitin-protein ligase complex (CUL3-RBX1-BTB) which mediates the ubiquitination and subsequent proteasomal degradation of target proteins. Also targeted for degradation by the 26S proteasome pathway. May be involved in gametophyte development.
Member: BTB/POZ and TAZ domain-containing protein 2, gene BT2 (At3g48360), UniProt Q94BN0
  Location: Nucleus. Cytoplasm
  Function: May act as a substrate-specific adapter of an E3 ubiquitin-protein ligase complex (CUL3-RBX1-BTB) which mediates the ubiquitination and subsequent proteasomal degradation of target proteins. Plays a key role as a component of the TAC1-mediated telomerase activation pathway certainly by targeting a telomerase repressor to degradation. Seems to occupy an integral position in a complex signaling network that perceives, integrates, and responds to multiple, and sometimes competing, signals. Enhances responses to auxin in postgermination and vegetative development. Also negatively regulates ABA- and sugar-mediated inhibition of the germination. Essential for female and male gametophyte development.
Member: BTB/POZ and TAZ domain-containing protein 3, gene BT3 (At1g05690), UniProt Q9SYL0
  Function: May act as a substrate-specific adapter of an E3 ubiquitin-protein ligase complex (CUL3-RBX1-BTB) which mediates the ubiquitination and subsequent proteasomal degradation of target proteins. Essential for female and male gametophyte development.
Member: BTB/POZ and TAZ domain-containing protein 4, gene BT4 (At5g67480), UniProt Q9FJX5
  Location: Cytoplasm
  Function: May act as a substrate-specific adapter of an E3 ubiquitin-protein ligase complex (CUL3-RBX1-BTB) which mediates the ubiquitination and subsequent proteasomal degradation of target proteins.
Member: BTB/POZ and TAZ domain-containing protein 5, gene BT5 (At4g37610), UniProt Q6EJ98
  Location: Cytoplasm
  Function: May act as a substrate-specific adapter of an E3 ubiquitin-protein ligase complex (CUL3-RBX1-BTB) which mediates the ubiquitination and subsequent proteasomal degradation of target proteins.
Member: Zinc finger protein BRUTUS, gene BTS (At3g18290), UniProt Q8LPQ5
  Location: Membrane; Single-pass membrane protein. Nucleus
  Function: Essential protein (PubMed:20675571, PubMed:25452667). Negatively regulates the response to iron deficiency and thus contributes to iron homeostasis (PubMed:20675571, PubMed:25794933). Exhibits E3 ubiquitin-protein ligase activity in vitro (PubMed:24253678, PubMed:25452667). Plays a role in root growth, rhizosphere acidification, and iron reductase activity in response to iron deprivation (PubMed:25452667, PubMed:27359166). Facilitates 26S proteasome-mediated degradation of PYEL proteins in the absence of iron (PubMed:25452667).
  Evidence for the pathway: curator inference
Member: Cell division cycle 20.1, cofactor of APC complex, gene CDC20-1 (At4g33270), UniProt Q9SZA4
  Location: Nucleus
  Function: Component of the anaphase promoting complex/cyclosome (APC/C), a cell cycle-regulated E3 ubiquitin-protein ligase complex that controls progression through mitosis and the G1 phase of the cell cycle.
Member: Cell division cycle 20.2, cofactor of APC complex, gene CDC20-2 (At4g33260), UniProt Q9S7I8
  Location: Nucleus
  Function: Component of the anaphase promoting complex/cyclosome (APC/C), a cell cycle-regulated E3 ubiquitin-protein ligase complex that controls progression through mitosis and the G1 phase of the cell cycle.
Member: Cell division cycle 20.3, cofactor of APC complex, gene CDC20-3 (At5g27080), UniProt Q9S7H3
  Location: Cytoplasm
  Function: Component of the anaphase promoting complex/cyclosome (APC/C), a cell cycle-regulated E3 ubiquitin-protein ligase complex that controls progression through mitosis and the G1 phase of the cell cycle.
Member: Cell division cycle 20.4, cofactor of APC complex, gene CDC20-4 (At5g26900), UniProt Q4PSE4
  Location: Cytoplasm
  Function: Component of the anaphase promoting complex/cyclosome (APC/C), a cell cycle-regulated E3 ubiquitin-protein ligase complex that controls progression through mitosis and the G1 phase of the cell cycle.
Member: Cell division cycle 20.5, cofactor of APC complex, gene CDC20-5 (At5g27570), UniProt Q3E906
  Location: Nucleus
  Function: Component of the anaphase promoting complex/cyclosome (APC/C), a cell cycle-regulated E3 ubiquitin-protein ligase complex that controls progression through mitosis and the G1 phase of the cell cycle.
Member: Cell division cycle 20.6, cofactor of APC complex, gene CDC20-6 (At5g27945), UniProt F4K5R6
  Location: Nucleus
  Function: Component of the anaphase promoting complex/cyclosome (APC/C), a cell cycle-regulated E3 ubiquitin-protein ligase complex that controls progression through mitosis and the G1 phase of the cell cycle.
Member: Cell division cycle protein 27 homolog A, gene CDC27A (At3g16320), UniProt Q06AN9
  Location: Nucleus
  Function: Component of the anaphase promoting complex/cyclosome (APC/C), a cell cycle-regulated E3 ubiquitin-protein ligase complex that controls progression through mitosis and the G1 phase of the cell cycle. The APC/C complex controls several key steps in the cell cycle by mediating ubiquitination and subsequent degradation of target proteins such as cyclins. The APC/C complex is required for the female gametophyte development and is involved in several aspect of development by controlling cell division and cell elongation. Involved in the control of endoreduplication. Functionally redundant with CDC27B in the control of gametophyte development.
Member: Cell division cycle protein 27 homolog B, gene CDC27B (At2g20000), UniProt Q8LGU6
  Location: Nucleus
  Function: Component of the anaphase promoting complex/cyclosome (APC/C), a cell cycle-regulated E3 ubiquitin-protein ligase complex that controls progression through mitosis and the G1 phase of the cell cycle. The APC/C complex controls several key steps in the cell cycle by mediating ubiquitination and subsequent degradation of target proteins such as cyclins. The APC/C complex is required for the female gametophyte development and is involved in several aspect of development by controlling cell division and cell elongation. Involved in the control of endoreduplication. Functionally redundant with CDC27A in the control of gametophyte development.
Member: E3 ubiquitin-protein ligase CHIP, gene CHIP (At3g07370), UniProt Q9SRS9, EC 2.3.2.27
  S-ubiquitinyl-[E2 ubiquitin-conjugating enzyme]-L-cysteine + [acceptor protein]-L-lysine = [E2 ubiquitin-conjugating enzyme]-L-cysteine + N(6)-ubiquitinyl-[acceptor protein]-L-lysine. PMID:16640601, PMID:17241447
  Evidence for the pathway: experimental (PMID:16640601, PMID:17241447)
Member: E3 ubiquitin-protein ligase CIP8, gene CIP8 (At5g64920), UniProt Q9SPL2, EC 2.3.2.27
  S-ubiquitinyl-[E2 ubiquitin-conjugating enzyme]-L-cysteine + [acceptor protein]-L-lysine = [E2 ubiquitin-conjugating enzyme]-L-cysteine + N(6)-ubiquitinyl-[acceptor protein]-L-lysine. PMID:12028569
  Location: Cytoplasm
Member: Coronatine-insensitive protein 1, gene COI1 (At2g39940), UniProt O04197
  Function: Required for jasmonate-regulated plant fertility and defense processes, and for coronatine and/or other elicitors perceptions/responses. Does not seem to be required for meiosis. Required for the regulation of some genes induced by wounding, but not for all. Component of SCF(COI1) E3 ubiquitin ligase complexes, which may mediate the ubiquitination and subsequent proteasomal degradation of target proteins (probably including the ribulose bisphosphate carboxylase small chain 1B RBCS-1B and the histone deacetylase HDA6). These SCF complexes play crucial roles in regulating response to jasmonate, and their interactions with the COP9 signalosome (CSN) appear to be important for their activity. Interacts with TIFY10A and inositol pentakisphosphate to form a high-affinity jasmonates coreceptor. Involved in the regulation of plant gene expression during plant-pathogen interactions with Pseudomonas syringae and Alternaria brassicicola.
Member: E3 ubiquitin-protein ligase COP1, gene COP1 (At2g32950), UniProt P43254, EC 2.3.2.27
  S-ubiquitinyl-[E2 ubiquitin-conjugating enzyme]-L-cysteine + [acceptor protein]-L-lysine = [E2 ubiquitin-conjugating enzyme]-L-cysteine + N(6)-ubiquitinyl-[acceptor protein]-L-lysine. PMID:14597662
  Location: Nucleus. Cytoplasm
  Evidence for the pathway: experimental (PMID:14597662)
Member: F-box protein CPR1, gene CPR1 (At4g12560), UniProt Q9SU30
  Location: Cytoplasm. Nucleus
  Function: Component of SCF(ASK-cullin-F-box) E3 ubiquitin ligase complexes, which may mediate the ubiquitination and subsequent proteasomal degradation of target proteins (By similarity). Regulates negatively both salicylic acid (SA)-dependent and SA-independent defense signaling.
Member: E3 ubiquitin-protein ligase CSU1, gene CSU1 (At1g61620), UniProt Q9SY88, EC 2.3.2.27
  S-ubiquitinyl-[E2 ubiquitin-conjugating enzyme]-L-cysteine + [acceptor protein]-L-lysine = [E2 ubiquitin-conjugating enzyme]-L-cysteine + N(6)-ubiquitinyl-[acceptor protein]-L-lysine. PMID:24838976
  Location: Nucleus. Nucleus speckle
  Evidence for the pathway: curator inference
Member: Cullin-1, gene CUL1 (At4g02570), UniProt Q94AH6
  Location: Nucleus. Cytoplasm. Cytoplasm, cytoskeleton, spindle. Cytoplasm, cytoskeleton, phragmoplast
  Function: Involved in ubiquitination and subsequent proteasomal degradation of target proteins. Regulator of mitotic processes which plays a role during gametogenesis and embryogenesis. Together with SKP1, RBX1 and a F-box protein, it forms a SCF complex. The functional specificity of this complex depends of the type of F-box protein. SCF(UFO) is implicated in floral organ development. SCF(TIR1) is involved in auxin signaling pathway. SCF(COI1) regulates responses to jasmonates. SCF(EID1) and SCF(AFR) are implicated in phytochrome A light signaling. SCF(ADO1/ZTL), SCF(ADO2/LKP2), SCF(ADO3/FKF1) are related to the circadian clock. SCF(ORE9) seems to be involved in senescence. SCF(EBF1/EBF2) may regulate ethylene signaling.
Member: Cullin-3B, gene CUL3B (At1g69670), UniProt Q9C9L0
  Function: Component of the cullin-RING ubiquitin ligases (CRL), or CUL3-RBX1-BTB protein E3 ligase complexes which mediate the ubiquitination and subsequent proteasomal degradation of target proteins. The functional specificity of the CRL complex depends on the BTB domain-containing protein as the substrate recognition component. Involved in embryo pattern formation and endosperm development. Required for the normal division and organization of the root stem cells and columella root cap cells. Regulates primary root growth by an unknown pathway, but in an ethylene-dependent manner. Functions in distal root patterning, by an ethylene-independent mechanism. Functionally redundant with CUL3A.
Member: Cullin-4, gene CUL4 (At5g46210), UniProt Q8LGH4
  Location: Nucleus
  Function: Component of the CUL4-RBX1-CDD (COP10-DDB1a-DET1) E3 ubiquitin-protein ligase complex which mediates the ubiquitination and subsequent proteasomal degradation of target proteins. Participates in the CDD complex to light-mediated control of development. May repress photomorphogenesis through enhancing COP1 E3 ubiquitin-protein ligase activity. Acts together with the CUL4-DDB1-COP1-SPA E3 ubiquitin-protein ligase complexes in the repression of photomorphogenesis and flowering time. Component ot the CUL4-RBX1-DDB1-PRL1 E3 ubiquitin-protein ligase complex which mediates ubiquitination and subsequent degradation of AKIN10. Component of the CUL4-RBX1-DDB1-DWA1/DWA2 E3 ubiquitin-protein ligase complex that acts as a negative regulator in abscisic acid (ABA) signaling and may target ABI5 for degradation.
Member: Peptidyl-prolyl cis-trans isomerase CYP65, gene CYP65 (At5g67530), UniProt Q9FJX0, EC 2.3.2.27, 5.2.1.8
  [protein]-peptidylproline (omega=180) = [protein]-peptidylproline (omega=0) [RHEA:16237]
  S-ubiquitinyl-[E2 ubiquitin-conjugating enzyme]-L-cysteine + [acceptor protein]-L-lysine = [E2 ubiquitin-conjugating enzyme]-L-cysteine + N(6)-ubiquitinyl-[acceptor protein]-L-lysine.
  Location: Nucleus
  Function: May catalyze the cis-trans isomerization of proline imidic peptide bonds in oligopeptides thereby assisting the folding of proteins. May also function as a chaperone, playing a role in intracellular transport of proteins. May also have a protein ubiquitin ligase activity acting as an E3 ubiquitin protein ligase or as a ubiquitin-ubiquitin ligase promoting elongation of ubiquitin chains on proteins.
  Evidence for the pathway: by similarity
Member: E3 ubiquitin-protein ligase DA2, gene DA2 (At1g78420), UniProt Q93YV5, EC 2.3.2.27
  S-ubiquitinyl-[E2 ubiquitin-conjugating enzyme]-L-cysteine + [acceptor protein]-L-lysine = [E2 ubiquitin-conjugating enzyme]-L-cysteine + N(6)-ubiquitinyl-[acceptor protein]-L-lysine. PMID:24045020
  Evidence for the pathway: curator inference
Member: E3 ubiquitin-protein ligase DA2L, gene DA2L (At1g17145), UniProt Q940G8, EC 2.3.2.27
  S-ubiquitinyl-[E2 ubiquitin-conjugating enzyme]-L-cysteine + [acceptor protein]-L-lysine = [E2 ubiquitin-conjugating enzyme]-L-cysteine + N(6)-ubiquitinyl-[acceptor protein]-L-lysine.
  Function: E3 ubiquitin-protein ligase involved in the regulation of organ and seed size. Probably functions to restrict cell proliferation during organ and seed development.
  Evidence for the pathway: curator inference
Member: DDB1- and CUL4-associated factor homolog 1, gene DCAF1 (At4g31160), UniProt Q9M086
  Location: Nucleus
  Function: Component of the CUL4-RBX1-DDB1-DCAF1 E3 ubiquitin-protein ligase complex, DCAF1 may function as the substrate recognition module within this complex. Appears to be required for plant embryogenesis and to affect several other developmental processes including leaf, shoot, and flower development.
Member: DNA damage-binding protein 1a, gene DDB1A (At4g05420), UniProt Q9M0V3
  Location: Cytoplasm. Nucleus
  Function: Component of light signal transduction machinery. Involved in repression of photomorphogenesis in darkness by participating in the CDD complex, a complex probably required to regulate the activity of ubiquitin conjugating enzymes (E2s). Repression of photomorphogenesis is probably mediated by ubiquitination and subsequent degradation of photomorphogenesis-promoting factors such as HY5, HYH and LAF1. Plays a role in DNA repair by forming with DDB2 the UV-damaged DNA-binding protein complex (UV-DDB). Component of the CUL4-RBX1-DDB1-PRL1 E3 ubiquitin-protein ligase complex.
Member: DNA damage-binding protein 1b, gene DDB1B (At4g21100), UniProt O49552
  Location: Nucleus
  Function: Component of light signal transduction machinery. Involved in repression of photomorphogenesis in darkness (By similarity). Plays a role in DNA repair by forming with DDB2 the UV-damaged DNA-binding protein complex (UV-DDB) (By similarity).
Member: Protein DAMAGED DNA-BINDING 2, gene DDB2 (At5g58760), UniProt Q6NQ88
  Location: Nucleus
  Function: May function as the substrate recognition module for a DCX (DDB1-CUL4-X-box) E3 ubiquitin-protein ligase complex including DDB1A and CUL4 (By similarity). Required for DNA repair. Binds to DDB1A to form the UV-damaged DNA-binding protein complex (the UV-DDB complex). The UV-DDB complex may recognize UV-induced DNA damage and recruit proteins of the nucleotide excision repair pathway (the NER pathway) to initiate DNA repair (PubMed:18551167). Involved in UV-B tolerance and genome integrity. In association with ATCSA-1, is necessary for repair of UV-B-induced DNA lesions (PubMed:20128879).
Member: F-box protein DOR, gene DOR (At2g31470), UniProt Q5BPS3
  Function: Component of SCF(ASK-cullin-F-box) E3 ubiquitin ligase complexes, which may mediate the ubiquitination and subsequent proteasomal degradation of target proteins (By similarity). Negative regulator of guard cell abscisic acid (ABA) signaling, especially during drought stress.
Member: BTB/POZ domain-containing protein DOT3, gene DOT3 (At5g10250), UniProt Q9LFU0
  Function: May act as a substrate-specific adapter of an E3 ubiquitin-protein ligase complex (CUL3-RBX1-BTB) which mediates the ubiquitination and subsequent proteasomal degradation of target proteins (By similarity). Involved in leaf vasculature patterning (PubMed:18643975).
Member: E3 ubiquitin protein ligase DRIP1, gene DRIP1 (At1g06770), UniProt Q9M9Y4, EC 2.3.2.27
  S-ubiquitinyl-[E2 ubiquitin-conjugating enzyme]-L-cysteine + [acceptor protein]-L-lysine = [E2 ubiquitin-conjugating enzyme]-L-cysteine + N(6)-ubiquitinyl-[acceptor protein]-L-lysine. PMID:18552202
  Location: Nucleus
Member: E3 ubiquitin protein ligase DRIP2, gene DRIP2 (At2g30580), UniProt Q94AY3, EC 2.3.2.27
  S-ubiquitinyl-[E2 ubiquitin-conjugating enzyme]-L-cysteine + [acceptor protein]-L-lysine = [E2 ubiquitin-conjugating enzyme]-L-cysteine + N(6)-ubiquitinyl-[acceptor protein]-L-lysine. PMID:18552202
Member: E3 ubiquitin-protein ligase RDUF2, gene DURF2 (At5g59550), UniProt Q940T5, EC 2.3.2.27
  S-ubiquitinyl-[E2 ubiquitin-conjugating enzyme]-L-cysteine + [acceptor protein]-L-lysine = [E2 ubiquitin-conjugating enzyme]-L-cysteine + N(6)-ubiquitinyl-[acceptor protein]-L-lysine.
  Location: Cytoplasm, cytosol
  Function: E3 ubiquitin-protein ligase involved in the positive regulation of abscisic acid-dependent drought stress responses. Possesses E3 ubiquitin ligase activity in vitro.
  Evidence for the pathway: curator inference
Member: WD repeat-containing protein DWA2, gene DWA2 (At1g76260), UniProt Q6NPN9
  Location: Nucleus
  Function: Component of the CUL4-RBX1-DDB1-DWA1/DWA2 E3 ubiquitin-protein ligase complex that acts as a negative regulator in abscisic acid (ABA) signaling. May function as the substrate recognition module within this complex leading to ABI5 degradation. Functionally redundant with DWA1.
Member: Protein ENDOPLASMIC RETICULUM-ARRESTED PEN3, gene EAP3 (At3g09030), UniProt Q9S7R7
  Location: Cytoplasm, cytosol
  Function: May act as a substrate-specific adapter of an E3 ubiquitin-protein ligase complex (CUL3-RBX1-BTB) which mediates the ubiquitination and subsequent proteasomal degradation of target proteins (By similarity). Confers resistance to soil-born pathogens (e.g. the root-penetrating fungus Fusarium oxysporum) by regulating membrane trafficking, specifically mediating ABCG36/PEN3 exit from the endoplasmic reticulum and subsequent relocalization at the host-pathogen interface of the plasma membrane (PubMed:29085068).
Member: EIN3-binding F-box protein 1, gene EBF1 (At2g25490), UniProt Q9SKK0
  Location: Nucleus
  Function: Component of SCF(EBF1) E3 ubiquitin ligase complexes, which may mediate the ubiquitination and subsequent proteasomal degradation of target proteins (probably including EIN3 and EIL1). Regulator of the ethylene signaling cascade by modulating the stability of EIN3 and EIL1 proteins. Confers insensitivity to ethylene.
Member: EIN3-binding F-box protein 2, gene EBF2 (At5g25350), UniProt Q708Y0
  Location: Nucleus
  Function: Component of SCF(EBF1) E3 ubiquitin ligase complexes, which may mediate the ubiquitination and subsequent proteasomal degradation of target proteins (probably including EIN3 and EIL1). Regulator of the ethylene signaling cascade by modulating the stability of EIN3 and EIL1 proteins.
Member: Phytochrome A-associated F-box protein, gene EID1 (At4g02440), UniProt Q8LEA8
  Location: Nucleus
  Function: Component of SCF(ASK-cullin-F-box) E3 ubiquitin ligase complexes, which may mediate the ubiquitination and subsequent proteasomal degradation of target proteins. Negative regulator of the phyA signaling pathway that shifts the responsiveness of the phyA signaling system associated with hypocotyl elongation from red to far-red wavelength.
Member: ETO1-like protein 1, gene EOL1 (At4g02680), UniProt Q9ZQX6
  Function: Possible regulator of the ethylene pathway, which acts by regulating the stability of 1-aminocyclopropane-1-carboxylate synthase (ACS) enzymes. May act as a substrate-specific adapter that connects ACS enzymes, such as ACS5, to ubiquitin ligase complexes, leading to proteasomal degradation of ACS enzymes (By similarity).
Member: ETO1-like protein 2, gene EOL2 (At5g58550), UniProt Q9LV01
  Function: Potential regulator of the ethylene pathway, which acts by regulating the stability of 1-aminocyclopropane-1-carboxylate synthase (ACS) enzymes. May act as a substrate-specific adapter that connects ACS enzymes, such as ACS5, to ubiquitin ligase complexes, leading to proteasomal degradation of ACS enzymes (By similarity).
Member: Ethylene-overproduction protein 1, gene ETO1 (At3g51770), UniProt O65020
  Function: Essential regulator of the ethylene pathway, which acts by regulating the stability of 1-aminocyclopropane-1-carboxylate synthase (ACS) enzymes. May act as a substrate-specific adapter that connects ACS enzymes, such as ACS5, to ubiquitin ligase complexes, leading to proteasomal degradation of ACS enzymes.
Member: BTB/POZ domain-containing protein FBL11, gene FBL11 (At2g36370), UniProt Q8S8F2
  Function: May act as a substrate-specific adapter of an E3 ubiquitin-protein ligase complex (CUL3-RBX1-BTB) which mediates the ubiquitination and subsequent proteasomal degradation of target proteins.
Member: F-box/LRR-repeat protein 17, gene FBL17 (At3g54650), UniProt Q8W104
  Location: Nucleus
  Function: Essential protein for male fertility. Component of the SCF(ASK-cullin-F-box) E3 ubiquitin ligase complex SCF(FBL17), which mediates the ubiquitination and subsequent proteasomal degradation of target proteins. Enables the switch in cell cycle control leading to male germ cell lineage formation from microspores after meiosis. Targets CDKA-1 inhibitors the degradation specifically in male germ cells (e.g. KRP6 and KRP7) and thus enables CDKA-1 activation and germ cell S-phase progression. Promotes twin sperm cell production and double fertilization.
Member: F-box protein FBW2, gene FBW2 (At4g08980), UniProt Q9ZPE4
  Location: Nucleus
  Function: Component of SCF(ASK-cullin-F-box) E3 ubiquitin ligase complexes, which may mediate the ubiquitination and subsequent proteasomal degradation of target proteins.
Member: F-box protein FBX14, gene FBX14 (At4g24390), UniProt Q8RWQ8
  Location: Nucleus
Member: FH protein interacting protein FIP2, gene FIP2 (At5g55000), UniProt Q9SE95
  Function: May act as a substrate-specific adapter of an E3 ubiquitin-protein ligase complex (CUL3-RBX1-BTB) which mediates the ubiquitination and subsequent proteasomal degradation of target proteins.
Member: Transmembrane E3 ubiquitin-protein ligase FLY1, gene FLY1 (At4g28370), UniProt Q5PP23, EC 2.3.2.27
  S-ubiquitinyl-[E2 ubiquitin-conjugating enzyme]-L-cysteine + [acceptor protein]-L-lysine = [E2 ubiquitin-conjugating enzyme]-L-cysteine + N(6)-ubiquitinyl-[acceptor protein]-L-lysine. PMID:23482858
  Location: Endomembrane system; Multi-pass membrane protein
  Evidence for the pathway: curator inference
Member: Transmembrane E3 ubiquitin-protein ligase FLY2, gene FLY2 (At2g20650), UniProt Q500V2, EC 2.3.2.27
  S-ubiquitinyl-[E2 ubiquitin-conjugating enzyme]-L-cysteine + [acceptor protein]-L-lysine = [E2 ubiquitin-conjugating enzyme]-L-cysteine + N(6)-ubiquitinyl-[acceptor protein]-L-lysine.
  Location: Endomembrane system; Multi-pass membrane protein
  Function: E3 ubiquitin-protein ligase that may be involved in xylem development.
  Evidence for the pathway: curator inference
Member: Protein FIZZY-RELATED 1, gene FZR1 (At4g11920), UniProt Q8VZS9
  Location: Nucleus
  Function: Activator protein that regulates the ubiquitin ligase activity and substrate specificity of the anaphase promoting complex/cyclosome (APC/C). Required for meristem organization and maintenance of quiescent center identity and stem cells.
Member: Protein FIZZY-RELATED 2, gene FZR2 (At4g22910), UniProt Q8L3Z8
  Location: Nucleus
  Function: Activator protein that regulates the ubiquitin ligase activity and substrate specificity of the anaphase promoting complex/cyclosome (APC/C). Necessary and sufficient for endoreduplication and correct cell expansion. Controls meristem size by stimulating endoreduplication in the elongation zone.
Member: Protein FIZZY-RELATED 3, gene FZR3 (At5g13840), UniProt Q8LPL5
  Function: Activator protein that regulates the ubiquitin ligase activity and substrate specificity of the anaphase promoting complex/cyclosome (APC/C).
Member: F-box protein GID2, gene GID2 (At4g24210), UniProt Q9STX3
  Location: Nucleus
  Function: Essential component of the SCF-type E3 ligase complex, SCF(GID2), a complex that positively regulates the gibberellin signaling pathway. Upon gibberellin treatment, the SCF(GID2) complex mediates the ubiquitination and subsequent degradation of DELLA proteins (GAI, RGA and RGL2), some repressors of the gibberellin pathway, leading to activate the pathway.
Member: GRR1-like protein 1, gene GRH1 (At4g03190), UniProt Q9ZR12
  Location: Nucleus
  Function: Component of SCF(ASK-cullin-F-box) E3 ubiquitin ligase complexes, which may mediate the ubiquitination and subsequent proteasomal degradation of target proteins. Auxin receptor that mediates Aux/IAA proteins proteasomal degradation and auxin-regulated transcription. Involved in embryogenesis regulation by auxin. Confers sensitivity to the virulent bacterial pathogen P.syringae. Mediates glucose repression in yeast.
Member: E3 ubiquitin-protein ligase CCNB1IP1 homolog, gene HEI10 (At1g53490), UniProt F4HRI2, EC 2.3.2.27
  S-ubiquitinyl-[E2 ubiquitin-conjugating enzyme]-L-cysteine + [acceptor protein]-L-lysine = [E2 ubiquitin-conjugating enzyme]-L-cysteine + N(6)-ubiquitinyl-[acceptor protein]-L-lysine.
  Location: Nucleus. Chromosome
  Function: Ubiquitin E3 ligase required for class I crossover (CO) formation during meiosis.

Pathway: protein ubiquitination (protein modification) in Arabidopsis thaliana (Mouse-ear cress). (part 3 of 7)
